Reaction class: C1z-C1z:C5x+*-*+O7x:C1a+C1x+O1a-C1a+C1x+O1a; C5x-C7x:C1z+*-*+O7x:C1x+O5x-C1x+O6a
KEGG reaction class RC02520 (atom-type changes at the reaction centre, the different atoms and the matched atoms)

Substrate-product pairs
* (1S,4R)-1-Hydroxy-2-oxolimonene / (4R)-7-Hydroxy-4-isopropenyl-7-methyl-2-oxo-oxepanone
* (1R,4S)-1-Hydroxy-2-oxolimonene / (4S)-7-Hydroxy-4-isopropenyl-7-methyl-2-oxo-oxepanone

Reactions
* (1S,4R)-1-Hydroxy-2-oxolimonene + NADPH + Oxygen + H+ <=> (4R)-7-Hydroxy-4-isopropenyl-7-methyl-2-oxo-oxepanone + NADP+ + H2O (R06400)
* (1R,4S)-1-Hydroxy-2-oxolimonene + NADPH + Oxygen + H+ <=> (4S)-7-Hydroxy-4-isopropenyl-7-methyl-2-oxo-oxepanone + NADP+ + H2O (R09390)

Pathways
* Limonene degradation (rn00903)
* Microbial metabolism in diverse environments (rn01120)
